reticuline N-methyltransferase
Rhea reaction RHEA:51524

Enzyme classification: EC 2.1.1.337, reticuline N-methyltransferase
Equation: (S)-corytuberine + S-adenosyl-L-methionine = magnoflorine + S-adenosyl-L-homocysteine
Participants:
- (S)-corytuberine: CHEBI:81200; formula C19H21NO4, charge 0; SMILES COc1ccc2c(c1O)-c1c(O)c(OC)cc3c1[C@H](C2)N(C)CC3
- S-adenosyl-L-methionine [S-adenosyl-L-methionine zwitterion]: CHEBI:59789; formula C15H23N6O5S, charge 1; SMILES C[S+](CC[C@H]([NH3+])C(=O)[O-])C[C@H]1O[C@@H](n2cnc3c(N)ncnc32)[C@H](O)[C@@H]1O
- magnoflorine [(S)-magnoflorine]: CHEBI:6641; formula C20H24NO4, charge 1; SMILES COc1ccc2c(c1O)-c1c(O)c(OC)cc3c1[C@H](C2)[N+](C)(C)CC3
- S-adenosyl-L-homocysteine [S-adenosyl-L-homocysteine zwitterion]: CHEBI:57856; formula C14H20N6O5S, charge 0; SMILES Nc1ncnc2c1ncn2[C@@H]1O[C@H](CSCC[C@H]([NH3+])C(=O)[O-])[C@@H](O)[C@H]1O
Reaction SMILES (left to right): [H][C@]12CC3=C(C(O)=C(OC)C=C3)C3=C1/C(=C\C(OC)=C/3O)CCN2C.C[S+](CC[C@H]([NH3+])C(=O)[O-])C[C@H]1O[C@@H](N2C=NC3=C2N=CN=C3N)[C@H](O)[C@@H]1O>>[H][C@]12CC3=C(C(O)=C(OC)C=C3)C3=C1/C(=C\C(OC)=C/3O)CC[N+]2(C)C.NC1=NC=NC2=C1N=CN2[C@@H]1O[C@H](CSCC[C@H]([NH3+])C(=O)[O-])[C@@H](O)[C@H]1O
Status: approved, chemically balanced.
Gene Ontology function: GO:0102964 S-adenosyl-L-methionine:(S)-corytuberine-N-methyltransferase activity
Cross-references: MetaCyc RXN-9315; KEGG R08791

Enzymes curated in Swiss-Prot (1 proteins, 1 organisms):
- Papaver somniferum (Opium poppy): RNMT, Reticuline N-methyltransferase (A0A1C9U5X5; experimental; PMID:27634038)

Literature: PMID:27634038
